Organism: Methanosarcina acetivorans (strain ATCC 35395 / DSM 2834 / JCM 12185 / C2A)

Sub-pathway: L-threonine from L-aspartate
Step 5 of 5: Threonine synthase, gene thrC (MA_1610), UniProt Q8TQD4, EC 4.2.3.1
  O-phospho-L-homoserine + H2O = L-threonine + phosphate [RHEA:10840] PMID:19761441
  Cofactors: pyridoxal 5'-phosphate
  Function: Catalyzes the gamma-elimination of phosphate from L-phosphohomoserine and the beta-addition of water to produce L-threonine. Does not catalyze the conversion of O-acetyl-L-homoserine into threonine.

Pathway: L-threonine biosynthesis (amino-acid biosynthesis) in Methanosarcina acetivorans (strain ATCC 35395 / DSM 2834 / JCM 12185 / C2A).
